Pathway figure: Simplified schematic diagram illustrating the regulation of ferroptosis by key glucose metabolism pathways
Paper: Ferroptosis reshapes the tumor immune microenvironment: molecular mechanisms, immune regulation, and therapeutic synergistic strategies. Zhuangwei Lv, et al. Front Immunol. 2026 Feb 27;17(NA). PMC12982389, F2

Caption: A simplified schematic diagram illustrating the regulation of ferroptosis by key glucose metabolism pathways. This diagram summarizes the core pathways within glucose metabolism that influence ferroptosis. Glucose generates NADPH via the pentose phosphate pathway, which is utilized for glutathione synthesis, thereby supporting the antioxidant function of GPX4 to inhibit ferroptosis. Pyruvate, produced through glycolysis, serves as a crucial metabolic node: it can enter the mitochondrial TCA cycle via PDH, generating ROS to promote ferroptosis; alternatively, under the regulation of PDK4 or hypoxic conditions, it can be converted to lactate by LDH. Lactate, either transported intracellularly or present in the microenvironment, can be sensed by the surface receptor HCAR1. This interaction activates the downstream SREBP1/SCD1 signaling axis, which promotesmonounsaturated fatty acid synthesis and consequently inhibits lipid peroxidation, enhancing resistance to ferroptosis
